Organism: Pseudomonas aeruginosa PAO1
Location: Cytoplasmic Membrane
General function: biosynthetic process
Specific function: catalytic activity

Protein: conserved hypothetical protein (PA3578)